Type: protein
Organism: Homo sapiens

Curated causal relations that act on it:
1. MAP1LC3C (Microtubule-associated protein 1 light chain 3 gamma) up-regulates the activity of [this protein] by binding.
  Evidence (PMID 24668264; Homo sapiens, HeLa cell): Here, we show that ALFY binds selectively to LC3C and the GABARAPs through a LIR in its WD40 domain. Binding of ALFY to GABARAP is indispensable for its recruitment to LC3B-positive structures and, thus, for the clearance of certain p62 structures by autophagy.
2. SQSTM1 (Sequestosome-1) up-regulates the quantity of [this protein] by binding.
  Evidence (PMID 20168092; Homo sapiens, fibroblast): We show here that p62 is required to recruit the large phosphoinositide-binding protein ALFY to cytoplasmic p62 bodies generated upon amino acid starvation or puromycin-treatment. ALFY, as well as p62, is required for formation and autophagic degradation of cytoplasmic ubiquitin-positive inclusions.
3. TFEB (Transcription factor EB) increases the expression of [this protein] by transcriptional regulation (indirect).
  Evidence (PMID 30145926): Inhibition of DNM or dynein-mediated endocytic trafficking for up to 1 h resulted in translocation of TFEB-GFP to the nucleus in P8B11-HeLa cells (Figure 5(a-c) and a correlated increase in transcription of TFEB-target genes, including MAP1LC3/LC3, SQSTM1, MCOLN1, CTSB, CTSF, and TFEB

Regulated entity: WDFY3
Identifier: Q8IZQ1
Protein name: WD repeat and FYVE domain-containing protein 3